Organism: Saccharomyces cerevisiae S288C
EC: 1.1.1.100
Location: Mitochondrion
General function: Involved in oxidoreductase activity
Specific function: Involved in biosynthesis of fatty acids in mitochondria

## Reactions
3-oxooctadecanoyl-CoA + hydron + NADPH => NADP + (3R)-3-hydroxy-stearoyl-CoA
3-oxodocosanoyl-CoA + hydron + NADPH => NADP + (3R)-3-hydroxy-docosanoyl-CoA
3-oxoicosanoyl-CoA + NADPH + hydron => (3R)-3-hydroxy-arachidoyl-CoA + NADP
3-oxotetracosanoyl-CoA + NADPH + hydron => (3R)-hydroxytetracosanoyl-CoA + NADP
3-oxohexacosanoyl-CoA + hydron + NADPH => NADP + (3R)-hydroxyhexacosanoyl-CoA

## Pathways
Biosynthesis of unsaturated fatty acids (PW002403); Fatty acid biosynthesis (PW002458); Biosynthesis of unsaturated fatty acids (ec01040); Fatty acid biosynthesis (ec00061)

## Metabolites
NADPH; NADP; 3-oxooctadecanoyl-CoA; 3-oxoicosanoyl-CoA; 3-oxodocosanoyl-CoA; 3-oxotetracosanoyl-CoA; hydron; 3-oxohexacosanoyl-CoA; (3R)-3-hydroxy-stearoyl-CoA; (3R)-3-hydroxy-arachidoyl-CoA; (3R)-3-hydroxy-docosanoyl-CoA; (3R)-hydroxytetracosanoyl-CoA; (3R)-hydroxyhexacosanoyl-CoA

## Gene Ontology
Function: catalytic activity; binding; oxidoreductase activity
Process: oxidation reduction; metabolic process

## References
PMID 8091862, PMID 8196765, PMID 9388293, PMID 14562095, PMID 14562106

Protein: 3-oxoacyl-[acyl-carrier-protein] reductase (OAR1, YKL055C, UniProt P35731); also called 3-ketoacyl-acyl carrier protein reductase